Bulky DNA adducts leading to mutations
Adverse outcome pathway 397, AOP-Wiki
OECD status: Under Development

Abstract:
This AOP describes the relationships between an increase in bulky DNA adducts, inadequate repair, and an increase in mutations. Bulky DNA adducts are formed when activated genotoxic aromatic compounds interact with the nitrogenous bases of DNA. While not all bulky DNA adducts are stable, persistent adducts can be inadequately repaired due to incorrect repair if the adduct favors incorporation of an incorrect base opposite the lesion. Inadequate repair of bulky DNA adducts can also occur due to lack of damage repair or due to incomplete repair. Inadequate repair (due to incorrect repair, lack of damage repair or incomplete repair) can then lead to the formation of mutations during later replication.

Events in order:
1. Molecular initiating event: Bulky DNA adducts, increase [molecular level]
2. Key event: Inadequate DNA repair [cellular level]
3. Adverse outcome: Increase, Mutations [molecular level]

Causal links:
- Bulky DNA adducts, increase -> Inadequate DNA repair (adjacent)
- Inadequate DNA repair -> Increase, Mutations (adjacent)
- Bulky DNA adducts, increase -> Increase, Mutations (non-adjacent)

Prototypical stressors: Polycyclic aromatic hydrocarbons (PAHs); Aristolochic acid (CAS 313-67-7); Aflatoxin B1 (CAS 1162-65-8)

Life stages: All life stages
Sex: Unspecific

Evidence for chemical initiation (Bulky DNA adducts, increase):
A variety of stressors can induce bulky adducts. The most well studied are Benzo(a)pyrene, Aflatoxin B1 and Aristolochic acid. These compounds have been demonstrated to induce bulky adducts in various in vivo and in vitro methods (). Many studies use 32-P post labelling and other methods to observe the presence of bulky adducts when different doses of a carcinogenic compound are administered. A dose-dependent increase of bulky adducts measured by 32P post-labelling and comet assay was observed by Long et al., 2018 and Lemieux et al., 2011 from Benzo(a)pyrene doses as low as 0.20 mg/kg BW/day in mammalian cells from various tissues in vivo. AFB1-induced adducts were observed by Woo et al. (year) by isotope dilution mass spectrometry (MS) in mice. A dose-dependent increase in Aristolochic Acid induced adducts have been demonstrated by 32-P post labelling in in rodent models (Mei et al., 2006 and McDaniel et al., 2012). The authors noted an increase in adducts from a dose as low as 0.1 mg/kg bodyweight (Li et al., 2020).